Compound: 6-Methoxyluteolin 7-rhamnoside
KEGG compound C10104

Properties:
* Formula: C22H22O11
* Exact mass: 462.1162
* Mol weight: 462.4035

Classification:
* Lipids > PK  Polyketides > PK12 Flavonoids > PK1211 Flavones and Flavonols
* Phytochemical compounds > Flavonoids > Flavonoids > Flavones
* Glycosides > O-glycosides > Flavonoid glycosides > Flavones and flavonols

Cross-references:
* CAS: 35682-55-4
* PubChem: 12290
* ChEBI: 28314
* LIPIDMAPS: LMPK12111174
* KNApSAcK: C00001068
* 3DMET: B03543
* NIKKAJI: J2.771.703I
